# MRAS (muscle RAS oncogene homolog)

Organism: Homo sapiens
Source: PhosphoSitePlus regulatory sites

Modified sites with a known effect (1):
- K127 ubiquitylation: PMILVANkVDLMHLR | function: protein degradation | note: other residues may be involved in degradation | PMID 31337872

Protein type: G protein; G protein, monomeric; G protein, monomeric, Ras; Oncoprotein
UniProt: O14807
